Pathway figure: Coagulation Homeostasis in Liver Disease
Paper: Coagulation Homeostasis in Liver Disease. Stephen Caldwell, et al. Clin Liver Dis (Hoboken). 2020 Oct;16(4):137-141. PMC7609699, F1
Text mining of the figure suggests these Homo sapiens genes: COX8A, VWF

Caption: (A) In stable cirrhosis, it has now been established that the hemostatic pathway is mostly rebalanced because of a deficit of the liver‐derived anticoagulant factor protein C, which interacts with endothelial‐derived thrombomodulin to inhibit factor V and factor VIII. (B) The net balance may be hypercoagulable with contributions from elevated factor VIII and vWF, and especially within the portal vein vascular bed, slow flow caused by increased resistance and endothelial injury inherent to the underlying liver disease. These changes constitute Virchow’s triad of hypercoagulability, stasis, and vascular endothelial injury. (C) Other factors favor failure of hemostasis in these patients and result in bleeding. These include most importantly portal hypertension and pressure‐driven rupture of the mesenteric vascular bed. Infection and renal failure also contribute to a bleeding diathesis. The former contributes by causing release of endothelial‐derived “heparinoid” substances, which act like heparin, and renal failure, which contributes both by causing uremic platelet dysfunction and exacerbation of volume expansion with exacerbation of portal pressure. Premature clot dissolution (hyperfibrinolysis) is clinically apparent by diffuse mucosal and puncture wound oozing, as well as delayed postprocedure bleeding. It is best treated by antifibrinolytic agents but remains a clinical diagnosis because laboratory measures have proved to be challenging.
